4-O-Methylglucuronoxylan
KEGG glycan G11623
Also called: (GlcA4Me)1 (Xyl)3 (*)2

Properties
* Composition: (GlcA4Me)1 (Xyl)3 (*)2

Classification
* Compounds with biological roles > Carbohydrates > Polysaccharides > Heteropolysaccharides

Comment
* Same as: C04459

Cross-references
* GlyTouCan: G68061MU
* JCGGDB: JCGG-STR026199
